# EIF2B1
Organism: Homo sapiens

Complexes listed under this subunit:
- EIF2B1 x8 [PDB; PDB:7kma, PDB:3ecs]